Organism: Blochmanniella floridana

Member: Bifunctional protein FolD, gene folD (Bfl305), UniProt Q7VRB3, EC 1.5.1.5, 3.5.4.9
  (6R)-5,10-methylene-5,6,7,8-tetrahydrofolate + NADP(+) = (6R)-5,10-methenyltetrahydrofolate + NADPH [RHEA:22812]
  (6R)-5,10-methenyltetrahydrofolate + H2O = (6R)-10-formyltetrahydrofolate + H(+) [RHEA:23700]
  Evidence for the pathway: by sequence model
Member: Serine hydroxymethyltransferase, gene glyA (Bfl536), UniProt Q7VRR4, EC 2.1.2.1
  (6R)-5,10-methylene-5,6,7,8-tetrahydrofolate + glycine + H2O = (6S)-5,6,7,8-tetrahydrofolate + L-serine [RHEA:15481]
  Cofactors: pyridoxal 5'-phosphate
  Location: Cytoplasm
  Function: Catalyzes the reversible interconversion of serine and glycine with tetrahydrofolate (THF) serving as the one-carbon carrier. This reaction serves as the major source of one-carbon groups required for the biosynthesis of purines, thymidylate, methionine, and other important biomolecules. Also exhibits THF-independent aldolase activity toward beta-hydroxyamino acids, producing glycine and aldehydes, via a retro-aldol mechanism.
  Evidence for the pathway: by sequence model

Pathway: tetrahydrofolate interconversion (one-carbon metabolism) in Blochmanniella floridana.
